Relations of Homo sapiens MYH8 in Comparative Toxicogenomics Database, through Pathway Commons
Pathway Commons computed the links between genes from records about chemicals. Many just mean that two genes share a chemical or a treatment in the cited papers.

MYH8 is affected by Aflatoxin B2 alpha [PMID 30157460]; CGP 52608 [PMID 28238834]; methylarsonous acid [PMID 24625837]; paracetamol [PMID 26690555]; valproic acid [PMID 29154799].
MYH8 is in a complex with RORA.